cortol:NAD+ oxidoreductase
KEGG reaction R04834

Equation
Cortol + NAD+ <=> Urocortisol + NADH + H+

Compounds
* NAD+ (C00003, C21H28N7O14P2)
* NADH (C00004, C21H29N7O14P2)
* H+ (C00080, H)
* Urocortisol (C05472, C21H34O5)
* Cortol (C05482, C21H36O5)

Substrate-product pairs
* NAD+ / NADH (RC00001)
* Urocortisol / Cortol (RC01219)

Pathways
* Steroid hormone biosynthesis (map00140)
* Metabolic pathways (map01100)

Enzymes
* 3alpha(or 20beta)-hydroxysteroid dehydrogenase (EC 1.1.1.53)

Orthologs
* 3alpha(or 20beta)-hydroxysteroid dehydrogenase (fabG3, K00038)
